Catechol O-methyltransferase inhibitor
KEGG drug group DG01497

[Class]
Neuropsychiatric agent

[Members]
D00786  Tolcapone (JAN/USP/INN)  <US>
D00781  Entacapone (JP19/USP/INN)  <JP/US>
Phloroglucinol
D00152  Phloroglucinol (JAN)
D08369  Polyphloroglucinol phosphate
D01259  Flopropione (JP19/INN)  <JP>
D03241  Nitecapone (INN)
